Dimethylallyl diphosphate biosynthesis in Thermus thermophilus (strain ATCC BAA-163 / DSM 7039 / HB27)

Class: Isoprenoid biosynthesis

Sub-pathway: dimethylallyl diphosphate from (2E)-4-hydroxy-3-methylbutenyl diphosphate
Step 1 of 1: 4-hydroxy-3-methylbut-2-enyl diphosphate reductase, gene ispH (TT_C1983), UniProt Q72G65, EC 1.17.7.4
  isopentenyl diphosphate + 2 oxidized [2Fe-2S]-[ferredoxin] + H2O = (2E)-4-hydroxy-3-methylbut-2-enyl diphosphate + 2 reduced [2Fe-2S]-[ferredoxin] + 2 H(+) [RHEA:24488]
  dimethylallyl diphosphate + 2 oxidized [2Fe-2S]-[ferredoxin] + H2O = (2E)-4-hydroxy-3-methylbut-2-enyl diphosphate + 2 reduced [2Fe-2S]-[ferredoxin] + 2 H(+) [RHEA:24825]
  Cofactors: [4Fe-4S] cluster
  Function: Catalyzes the conversion of 1-hydroxy-2-methyl-2-(E)-butenyl 4-diphosphate (HMBPP) into a mixture of isopentenyl diphosphate (IPP) and dimethylallyl diphosphate (DMAPP). Acts in the terminal step of the DOXP/MEP pathway for isoprenoid precursor biosynthesis.
  Evidence for the pathway: by sequence model
